YJL225C (SGD:S000003760)
GO-CAM causal activity model. Organism: Saccharomyces cerevisiae S288C.

Annotated activities:
- YJL225C has helicase activity [sequence similarity: PMID 9837911]
- YJL225C has no recorded biological process [no data found: GO_REF:0000015]
Other statements:
- YJL225C has no recorded location [no data found: GO_REF:0000015]